1-pentyl-3-(1-naphthoyl)indole
organism not stated, Comparative Toxicogenomics Database, MeSH C552597

1-pentyl-3-(1-naphthoyl)indole results in increased activity of protein:
- CNR1, CNR2 (PMID 30280499)

Interactions in context:
- 1-pentyl-3-(1-naphthoyl)indole binds to and results in increased activity of CNR1 protein (PMID 23494106)
